RHEA:39863: a 1-acyl-sn-glycerol + a 1,2-diacyl-sn-glycero-3-phosphocholine = a 1,3-diacyl-sn-glycerol + a 1-acyl-sn-glycero-3-phosphocholine

Left side:
- a 1-acyl-sn-glycerol [1-acyl-sn-glycerol]: CHEBI:64683; formula C4H7O4R, charge 0; SMILES *C(=O)OC[C@@H](O)CO
- a 1,2-diacyl-sn-glycero-3-phosphocholine [1,2-diacyl-sn-glycero-3-phosphocholine]: CHEBI:57643; formula C10H18NO8PR2, charge 0; SMILES [1*]C(=O)OC[C@H](COP(=O)([O-])OCC[N+](C)(C)C)OC([2*])=O
Right side:
- a 1,3-diacyl-sn-glycerol [1,3-diacyl-sn-glycerol]: CHEBI:77272; formula C5H6O5R2, charge 0; SMILES [1*]C(=O)OC[C@@H](O)COC([2*])=O
- a 1-acyl-sn-glycero-3-phosphocholine [1-O-acyl-sn-glycero-3-phosphocholine]: CHEBI:58168; formula C9H19NO7PR, charge 0; SMILES [1*]C(=O)OC[C@@H](O)COP(=O)([O-])OCC[N+](C)(C)C
Reaction SMILES (left to right): *C(=O)OC[C@@H](O)CO.[1*]C(=O)OC[C@]([H])(COP(=O)([O-])OCC[N+](C)(C)C)OC([2*])=O>>[1*]C(=O)OC[C@@H](O)COC([2*])=O.[1*]C(=O)OC[C@@H](O)COP(=O)([O-])OCC[N+](C)(C)C
Status: approved, chemically balanced.
Specific form of: a 1-acyl-sn-glycerol + a 1,2-diacyl-sn-glycero-3-phosphocholine = a monoacyl-sn-glycero-3-phosphocholine + a 1,3-diacyl-sn-glycerol (RHEA:44464); a 1-acyl-sn-glycerol + a 1,2-diacyl-sn-glycero-3-phosphocholine = a 1,3-diacylglycerol + a 1-acyl-sn-glycero-3-phosphocholine (RHEA:78143)

Literature: PMID:17626977
